Reaction class: C1y-C2y:*-*:C2y+C8y+N1a-C2y+C8y+N0; N1a-N0:*-N2a:C1y-C2y
KEGG reaction class RC02539 (atom-type changes at the reaction centre, the different atoms and the matched atoms)

Substrate-product pairs
* Stealthin C / Prekinamycin

Reactions
* Stealthin C <=> Prekinamycin (R06673)
